MiRNAs under the influence of resveratrol, curcumin and paclitaxel efficiently inhibit the downstream signaling cascades that in turn promote the apoptosis and stop cell growth
Resveratrol, curcumin, paclitaxel and miRNAs mediated regulation of PI3K/Akt/mTOR pathway: go four better to treat bladder cancer. Khushbukhat Khan, et al. Cancer Cell Int. 2020;20:560. PMC7685642, Fig. 4

MiRNAs under the influence of resveratrol, curcumin and paclitaxel efficiently inhibit the downstream signaling cascades that in turn promote the apoptosis and stop cell growth. These compounds mediated signaling up-regulates PTEN expression, inhibits Akt activation and also regulates activation of mTOR signaling-downstream effector molecules. Red up-arrow in diagram presents up-regulation while red down-arrow presents down-regulation
